Olfr315: innate immunity interactions
Curated in InnateDB. Organism: Mus musculus.

Olfr315 interacts with Irf8 (physical association; Olfr315 dna). chromatin immunoprecipitation array, macrophage, ascites, PMID 21731497